PELI2 mediates ubiquitination of TBK1, inhibiting cGAS-STING signaling while promoting STING1 ability to activate NF-kappa-B signaling (Human).
GO-CAM causal activity model. Organism: Homo sapiens.

Activities:
1. ubiquitin protein ligase activity, enabled by PELI2 [direct assay: PMID 38917796]
   input: TBK1 [PMID 38917796]
   part of: protein K63-linked ubiquitination (part of negative regulation of cGAS/STING signaling pathway (part of positive regulation of canonical NF-kappaB signal transduction)) [PMID 38917796]
   directly negatively regulates (-) step 2 (TBK1 protein serine/threonine kinase activity) [direct assay: PMID 38917796]
   indirectly positively regulates (+) step 4 (STING1 signaling adaptor activity) [direct assay: PMID 38917796]
2. protein serine/threonine kinase activity, enabled by TBK1 [direct assay: PMID 25636800]
   input: STING1 [PMID 25636800]
   occurs in: cytosol [PMID 21813773]
   part of: activation of innate immune response [PMID 25636800]
   directly positively regulates (+) step 3 (STING1 signaling adaptor activity) [direct assay: PMID 25636800]
3. signaling adaptor activity, enabled by STING1 [direct assay: PMID 25636800]
   input: IRF3 [PMID 25636800]; TBK1 [PMID 25636800]
   occurs in: endoplasmic reticulum-Golgi intermediate compartment membrane [PMID 32690950]
   part of: cGAS/STING signaling pathway [PMID 25636800]
4. signaling adaptor activity, enabled by STING1 [direct assay: PMID 40973797, PMID 41747053]
   input: TRAF6 [PMID 40973797, PMID 41747053]
   occurs in: endolysosome membrane [PMID 40973797]
   part of: positive regulation of canonical NF-kappaB signal transduction (part of antiviral innate immune response) [PMID 40973797, PMID 41747053]
   directly positively regulates (+) step 5 (TRAF6 ubiquitin-ubiquitin ligase activity) [direct assay: PMID 40973797, PMID 41747053]
5. ubiquitin-ubiquitin ligase activity, enabled by TRAF6 [direct assay: PMID 27746020]
   part of: protein K63-linked ubiquitination (part of protein branched polyubiquitination (part of positive regulation of canonical NF-kappaB signal transduction)) [PMID 27746020]
   provides input for step 6 (HUWE1 ubiquitin protein ligase activity) [direct assay: PMID 27746020]
6. ubiquitin protein ligase activity, enabled by HUWE1 [direct assay: PMID 27746020]
   part of: protein K48-linked ubiquitination (part of protein branched polyubiquitination (part of positive regulation of canonical NF-kappaB signal transduction)) [PMID 27746020]
   provides input for step 7 (TAB2 K63-linked polyubiquitin modification-dependent protein binding) [direct assay: PMID 27746020]
7. K63-linked polyubiquitin modification-dependent protein binding, enabled by TAB2 [direct assay: PMID 15327770]
   part of: positive regulation of canonical NF-kappaB signal transduction (part of defense response to bacterium) [PMID 15327770]
   directly positively regulates (+) step 8 (MAP3K7 protein serine/threonine kinase activity) [direct assay: PMID 15327770]
8. protein serine/threonine kinase activity, enabled by MAP3K7 [direct assay: PMID 11460167]
   input: IKBKB [PMID 11460167]
   part of: positive regulation of canonical NF-kappaB signal transduction (part of defense response to bacterium) [PMID 11460167]
   directly positively regulates (+) step 9 (IKBKB IkappaB kinase activity) [direct assay: PMID 11460167]
9. IkappaB kinase activity, enabled by IKBKB [direct assay: PMID 9346484]
   input: NFKBIA [PMID 9346484]
   occurs in: cytoplasm [PMID 9804806]
   part of: positive regulation of canonical NF-kappaB signal transduction [PMID 9346484]
   indirectly negatively regulates (-) step 10 (NFKBIA protein sequestering activity) [direct assay: PMID 9346484]
10. protein sequestering activity, enabled by NFKBIA [direct assay: PMID 1493333]
   input: RELA [PMID 1493333]; NFKB1 [PMID 1493333]
   occurs in: cytoplasm [PMID 1493333]
   part of: negative regulation of canonical NF-kappaB signal transduction [PMID 25038658]
   directly negatively regulates (-) step 12 (NFKB1 DNA-binding transcription factor activity) [direct assay: PMID 1493333]; step 11 (RELA DNA-binding transcription factor activity) [direct assay: PMID 1493333]
11. DNA-binding transcription factor activity, enabled by RELA [direct assay: PMID 12048232]
   occurs in: chromatin [PMID 8413223]
   part of: canonical NF-kappaB signal transduction [PMID 1406630]
12. DNA-binding transcription factor activity, enabled by NFKB1 [direct assay: PMID 17426251]
   occurs in: chromatin [PMID 8413223]
   part of: canonical NF-kappaB signal transduction [PMID 34721373]

Gene products: HUWE1, IKBKB, IRF3, MAP3K7, NFKB1, NFKBIA, PELI2, RELA, STING1, TAB2, TBK1, TRAF6